Pathway: methylglyoxal degradation
Organism: Acaryochloris marina (strain MBIC 11017)

Class: Secondary metabolite metabolism

Sub-pathway: (R)-lactate from methylglyoxal
Step 2 of 2: Hydroxyacylglutathione hydrolase, gene gloB (AM1_5788), UniProt B0BZI8, EC 3.1.2.6
  an S-(2-hydroxyacyl)glutathione + H2O = a 2-hydroxy carboxylate + glutathione + H(+) [RHEA:21864]
  Cofactors: Zn(2+)
  Function: Thiolesterase that catalyzes the hydrolysis of S-D-lactoyl-glutathione to form glutathione and D-lactic acid.
  Evidence for the pathway: by sequence model
